Progress in targeting cell envelope biogenesis in Mycobacterium tuberculosis
Progress in targeting cell envelope biogenesis in Mycobacterium tuberculosis. Mary Jackson, et al. Future Microbiol. ;8(7):10.2217/fmb.13.52. PMC3867987, Figure 4

This figure of the pathway focuses on enzyme targets discussed in this review. The pathway divides into the cytoplasmic formation of Park’s nucleotide (see top and middle of figure) and then the formation of the membrane-bound decaprenyl diphosphate Mur pentapeptide followed by polymerization, cross-linking and trimming. The early enzymatic steps forming Park’s nucleotide appear to be fertile for drug targeting, but as discussed in the text, they have only yielded d-cycloserine, although new work continues. The phospho-N-acetylmuramyl pentapeptide translocase MraY is thought to be the target of capuramycin analogs currently undergoing preclinical development. The cross-linking event late in the pathway is the target for the β-lactams that are now receiving attention for use against Mycobacterium tuberculosis. For further details on the formation of peptidoglycan, see [].DAP: Diaminopimelic acid; Glyc: Glycolate; PG: Peptidoglycan.

Possible Homo sapiens genes, matched automatically to the figure's text: CAVIN4, DAP, TRIM54
